Esp4 (MGI:MGI:5295687)
Organism: Mus musculus
Type: Gene Ontology causal activity model

Annotated activities:
- Esp4 has no recorded biological process [no data found: GO_REF:0000015]
- Esp4 has pheromone activity [sequence alignment: PMID 17935991]
- Esp4 has pheromone activity; occurs in vomeronasal sensory neuron [direct assay: PMID 17935991]
Other statements:
- Esp4 (located in extracellular region (adjacent to vomeronasal sensory neuron)) [direct assay: PMID 17935991]